Organism: Homo sapiens
Assembly: Heterotetramer

Components:
RBX1 (E3 ubiquitin-protein ligase RBX1, UniProt P62877), 1 copy
SKP1 (S-phase kinase-associated protein 1, UniProt P63208), 1 copy
CUL1 (Cullin-1, UniProt Q13616), 1 copy
FBXO15 (F-box only protein 15, UniProt Q8NCQ5), 1 copy

EC: 2.3.2.32
PDB structures: 1LDJ
Evidence: biological system reconstruction evidence based on inference from background scientific knowledge used in manual assertion (ECO:0005547)
References: PMID 24703837, PMID 34445249, PMID 15520277

Complex: SCF E3 ubiquitin ligase complex, FBXO15 variant
Complex Portal accession: CPX-7925
Also called: SCF-FBXO15 complex; CRL1-FBXO15 complex; SCF-FBX15 complex

E3 ubiquitin ligase which catalyzes the transfer of ubiquitin from an E2 enzyme to a substrate bound to a substrate receptor by promoting the formation of an isopeptide bond between the Ub carboxy-terminus and specific lysine side chains on the substrate. SCF-FBXO15 target proteins include cardiolipin synthase (Q9UJA2) thus regulating cardiolipin levels and mitochondrial integrity.

Properties: The cullin protein (CUL1) acts as an assembly factor that provides a scaffold for assembly of a RING box-domain protein (RBX1), the adaptor protein (SKP1) and a substrate receptor. CUL1 consists of an N-terminal helical region that adopts a long stalk-like structure and binds the SKP1-F box protein, and a C-terminal globular domain that binds RBX1. CUL1 binds the SKP1-F box protein complex through the N-terminal portion of its first cullin repeat interacting with both SKP1 and the F-box motif

Gene Ontology: SCF ubiquitin ligase complex (GO:0019005); SCF-dependent proteasomal ubiquitin-dependent protein catabolic process (GO:0031146); ubiquitin binding (GO:0043130); ubiquitin protein ligase activity (GO:0061630)